Pathway: chlorophyll biosynthesis (light-independent)
Organism: Cyanophora paradoxa

Class: Porphyrin-containing compound metabolism

Member: Light-independent protochlorophyllide reductase subunit B, gene chlB, UniProt P48099, EC 1.3.7.7
  chlorophyllide a + oxidized 2[4Fe-4S]-[ferredoxin] + 2 ADP + 2 phosphate = protochlorophyllide a + reduced 2[4Fe-4S]-[ferredoxin] + 2 ATP + 2 H2O [RHEA:28202]
  Cofactors: [4Fe-4S] cluster
  Location: Plastid, cyanelle
  Evidence for the pathway: by sequence model
Member: Light-independent protochlorophyllide reductase iron-sulfur ATP-binding protein, gene chlL, UniProt P48110, EC 1.3.7.7
  chlorophyllide a + oxidized 2[4Fe-4S]-[ferredoxin] + 2 ADP + 2 phosphate = protochlorophyllide a + reduced 2[4Fe-4S]-[ferredoxin] + 2 ATP + 2 H2O [RHEA:28202]
  Cofactors: [4Fe-4S] cluster
  Location: Plastid, cyanelle
  Function: Component of the dark-operative protochlorophyllide reductase (DPOR) that uses Mg-ATP and reduced ferredoxin to reduce ring D of protochlorophyllide (Pchlide) to form chlorophyllide a (Chlide). This reaction is light-independent. The L component serves as a unique electron donor to the NB-component of the complex, and binds Mg-ATP.
  Evidence for the pathway: by sequence model
Member: Light-independent protochlorophyllide reductase subunit N, gene chlN, UniProt P48100, EC 1.3.7.7
  chlorophyllide a + oxidized 2[4Fe-4S]-[ferredoxin] + 2 ADP + 2 phosphate = protochlorophyllide a + reduced 2[4Fe-4S]-[ferredoxin] + 2 ATP + 2 H2O [RHEA:28202]
  Cofactors: [4Fe-4S] cluster
  Location: Plastid, cyanelle
  Function: Component of the dark-operative protochlorophyllide reductase (DPOR) that uses Mg-ATP and reduced ferredoxin to reduce ring D of protochlorophyllide (Pchlide) to form chlorophyllide a (Chlide). This reaction is light-independent. The NB-protein (ChlN-ChlB) is the catalytic component of the complex.
  Evidence for the pathway: by sequence model
